Automatic matches of the figure's words to Homo sapiens gene names (unchecked): JAK2, STAT3, SOCS3, NPY

Caption: Detailed leptin signaling pathway in the hypothalamus of chickens (adapted from “Cytokine Signaling through the JAK-STAT Pathway”, by BioRender.com (2023). Retrieved from https://app.biorender.com/biorender-templates). The mechanism of leptin action in chickens may differ from what is known in mammals. In SOCS3-mediated inhibition of leptin signaling, chicken SOCS3 probably does not interact with p-Tyr986 in the intracellular domain of chicken LEPR, but directly binds to JAK2. In contrast to mammals, leptin is more likely to affect feeding behavior of chickens through the expression of the orexigenic neuropeptide NPY (but not AgRP), without affecting the expression of anorexigenic POMC. Note: The pattern of a chicken indicates differences in signaling pathway compared to mammals. LEPR = leptin receptor; JAK2 = Janus tyrosine kinase 2; STAT3 = signal transducer and transcription 3; SOCS3 = suppressor of cytokine signaling 3; NPY = neuropeptide Y
Paper: A bird's-eye overview of molecular mechanisms regulating feed intake in chickens—with mammalian comparisons. Anastasiia R. Volyanskaya, et al. Anim Nutr. 2024 Jun;17(NA). PMC11087724, F3
Pathway figure: Detailed leptin signaling pathway in the hypothalamus of chickens (adapted from “Cytokine Signaling through the JAK-STAT Pathway”, by BioRender
